Reaction catalysed:
- 2 reduced [2Fe-2S]-[ferredoxin] + NADP(+) + H(+) = 2 oxidized [2Fe-2S]-[ferredoxin] + NADPH
- 2 reduced [2Fe-2S]-[ferredoxin] + NAD(+) + H(+) = 2 oxidized [2Fe-2S]-[ferredoxin] + NADH
Rhea reactions: 2 reduced [2Fe-2S]-[ferredoxin] + NAD(+) + H(+) = 2 oxidized [2Fe-2S]-[ferredoxin] + NADH (RHEA:16521); 2 reduced [2Fe-2S]-[ferredoxin] + NADP(+) + H(+) = 2 oxidized [2Fe-2S]-[ferredoxin] + NADPH (RHEA:20125)
Cofactors recorded on its proteins: [2Fe-2S] cluster (2), FAD (2)
Pathways recorded on its proteins:
- Aromatic compound metabolism; naphthalene degradation (2)

Swiss-Prot proteins (2 in 2 organisms):
- Pseudomonas putida (Arthrobacter siderocapsulatus): ndoR (Q52126)
- Ralstonia sp: nagAa (O52378)

This is EC 1.18.1.7, ferredoxin--NAD(P)(+) reductase (naphthalene dioxygenase ferredoxin-specific).
Other names: NADH-ferredoxin(NAP) reductase
Class: Oxidoreductases (EC 1.-.-.-) > Acting on iron-sulfur proteins as donors (EC 1.18.-.-) > With NAD(+) or NADP(+) as acceptor (EC 1.18.1.-)
Comments:
- The enzyme from the aerobic bacterium Ralstonia sp. U2 donates electrons to both EC 1.14.12.12 and EC 1.14.13.172.
- The enzyme from Pseudomonas NCIB 9816 is specific for the ferredoxin associated with naphthalene dioxygenase.
